Relations of Homo sapiens GNAS in INOH, through Pathway Commons
The pairs below are inferred automatically from reactions and complexes. Any citations are for those, not for the pair itself. Where INOH names a whole class, such as kinases, every member is listed, tested or not.

GNAS is in a complex with RGS1 [PMID 14762218]; RGS10 [PMID 14762218]; RGS11 [PMID 14762218]; RGS12 [PMID 14762218]; RGS13 [PMID 14762218]; RGS14 [PMID 14762218]; RGS16 [PMID 14762218]; RGS17 [PMID 14762218]; RGS18 [PMID 14762218]; RGS19 [PMID 14762218]; RGS2 [PMID 14762218]; RGS20 [PMID 14762218]; RGS3 [PMID 14762218]; RGS4 [PMID 14762218]; RGS5 [PMID 14762218]; RGS6 [PMID 14762218]; RGS7 [PMID 14762218]; RGS8 [PMID 14762218]; RGS9 [PMID 14762218].